Calvin-Benson Cycle (SMP0012094, PW012957)

Organism: Arabidopsis thaliana
Category: Metabolite Pathway / Metabolic

Summary:
Photosynthesis involves the transfer and harvesting of energy from sunlight and the fixation of carbon dioxide into carbohydrates. This process occurs in higher plants, including Arabidopsis thaliana. Oxygenic photosynthesis requires water, which acts as an electron donor molecule. The reactions which involve the trapping of sunlight are known as "light reactions", and result in the production of NADPH, adenosine triphosphate, and molecular oxygen. The "dark reactions" are known as the Calvin cycle, and involve the use of the products of the light reactions to fix carbon dioxide and produce carbohydrates. The light-independent Calvin-Benson cycle consist of nine reactions that take place in the chloroplast stroma. Beginning with the enzyme RuBisCO, D-ribulose-1,5-bisphosphate is converted into 3-phosphoglyceric acid. It requires magnesium ion as a cofactor. Next, chloroplastic glyceraldehyde 3-phosphate dehydrogenase catalyzes the conversion of glyceric acid 1,3-biphosphate into D-glyceraldehyde 3-phosphate. Then triose-phosphate isomerase catalyzes the conversion of D-glyceraldehyde 3-phosphate into dihydroxyacetone phosphate. Next, the enzyme fructose-bisphosphate aldolase catalyzes the conversion of dihydroxyacetone phosphate into fructose 1,6-bisphosphate. Then fructose-1,6-bisphosphatase catalyzes the conversion of fructose 1,6-bisphosphate into fructose-6-phosphate. It requires magnesium ion as a cofactor. Next, transketolase catalyzes the conversion of fructose-6-phosphate into xylulose 5-phosphate. It requires a divalent metal cation and thiamine diphosphate as cofactors. Then the enzyme ribulose-phosphate 3-epimerase is catalyzes the interconverson of xylulose 5-phosphate and D-ribulose 5-phosphate. Lastly, phosphoribulokinase catalyzes the conversion of D-ribulose 5-phosphate to regenerate D-ribulose-1,5-bisphosphate. An alternative pathway intersects the Calvin-Benson cycle providing another route to synthesize D-ribulose 5-phosphate and D-xylulose 5-phosphate, which both feed back into the main cycle, from dihydroxyacetone phosphate. This subpathway begins with the predicted enzyme sedoheptulose-1,7-bisphosphate aldolase theorized to catalyze the converson of glycerone phosphate and D-erythrose 4-phosphate into sedoheptulose-1,7-bisphosphate. Next, sedoheptulose-1,7-bisphosphatase catalyzes the conversion of sedoheptulose-1,7-bisphosphate into D-sedoheptulose 7-phosphate. Next, transketolase catalyzes the converson of D-sedoheptulose 7-phosphate into D-ribose 5-phosphate and D-xylulose 5-phosphate (which feeds back into the main cycle). Lastly, ribose-5-phosphate isomerase is the probable enzyme that catalyzes the interconverson of D-ribose 5-phosphate and D-ribulose 5-phosphate. D-ribulose 5-phosphate feeds back into the main cycle.

Proteins:
RuBisCO l small subunit (RBCS1A, P10795); RuBisCO l large subunit (rbcL, O03042); chloroplastic glyceraldehyde 3-phosphate dehydrogenase (GAPA, P25856); sedoheptulose-1,7-bisphosphatase (At3g55800, P46283); sedoheptulose-1,7-bisphosphate aldolase (?, Z0Z000); fructose-1,6-bisphosphatase (chloroplastic) (HCEF1, P25851); triose-phosphate isomerase (TIM, Q9SKP6); ribulose-phosphate 3-epimerase (AT1G63290, Q9C8T3); transketolase-1 (AT3G60750, Q8RWV0); ribose-5-phosphate isomerase 1 (RSW10, Q9C998); Phosphoglycerate kinase 1, chloroplastic (PGK1, Q9LD57); phosphoribulokinase (PRK, P25697); fructose-bisphosphate aldolase (chloroplastic) (FBA1, Q9SJU4)

Metabolites:
3-Phosphoglyceric acid; Adenosine diphosphate; Adenosine triphosphate; Carbon dioxide; D-Erythrose 4-phosphate; D-Glyceraldehyde 3-phosphate; D-Ribose 5-phosphate; D-Ribulose 5-phosphate; D-ribulose-1,5-bisphosphate; D-sedoheptulose 7-phosphate; Dihydroxyacetone phosphate; Fructose 1,6-bisphosphate; Fructose 6-phosphate; Glyceric acid 1,3-biphosphate; Hydrogen Ion; NADP; NADPH; Phosphate; Sedoheptulose 1,7-bisphosphate; Water; Xylulose 5-phosphate

Reactions:
1. 3-Phosphoglyceric acid + Adenosine triphosphate <=> Glyceric acid 1,3-biphosphate + Adenosine diphosphate; catalysed by Phosphoglycerate kinase 1, chloroplastic (PGK1); in Chloroplast
2. Hydrogen Ion + Glyceric acid 1,3-biphosphate + NADPH => Phosphate + D-Glyceraldehyde 3-phosphate + NADP; catalysed by chloroplastic glyceraldehyde 3-phosphate dehydrogenase (GAPA); EC 1.2.1.13; in Chloroplast
3. D-Glyceraldehyde 3-phosphate <=> Dihydroxyacetone phosphate; catalysed by triose-phosphate isomerase (TIM); EC 5.3.1.1; in Chloroplast
4. D-Glyceraldehyde 3-phosphate + Dihydroxyacetone phosphate <=> Fructose 1,6-bisphosphate; catalysed by fructose-bisphosphate aldolase (chloroplastic) (FBA1); EC 4.1.2.13; in Chloroplast
5. Fructose 1,6-bisphosphate + Water => Phosphate + Fructose 6-phosphate; catalysed by fructose-1,6-bisphosphatase (chloroplastic) (HCEF1); EC 3.1.3.11; in Chloroplast
6. Fructose 6-phosphate + D-Glyceraldehyde 3-phosphate <=> Xylulose 5-phosphate + D-Erythrose 4-phosphate; catalysed by transketolase-1 (AT3G60750); EC 2.2.1.1; in Chloroplast
7. Xylulose 5-phosphate <=> D-Ribulose 5-phosphate; catalysed by ribulose-phosphate 3-epimerase (AT1G63290); EC 5.1.3.1; in Chloroplast
8. D-Ribulose 5-phosphate + Adenosine triphosphate <=> Hydrogen Ion + Adenosine diphosphate + D-ribulose-1,5-bisphosphate; catalysed by phosphoribulokinase (PRK); EC 2.7.1.19; in Chloroplast
9. Water + Carbon dioxide + D-ribulose-1,5-bisphosphate => 2 Hydrogen Ion + 2 3-Phosphoglyceric acid; catalysed by RuBisCO (RBCS1A, rbcL); in Chloroplast
10. D-Erythrose 4-phosphate + Dihydroxyacetone phosphate <=> Sedoheptulose 1,7-bisphosphate; catalysed by sedoheptulose-1,7-bisphosphate aldolase (?); EC 4.1.2.-; in Chloroplast
11. Water + Sedoheptulose 1,7-bisphosphate => Phosphate + D-sedoheptulose 7-phosphate; catalysed by sedoheptulose-1,7-bisphosphatase (At3g55800); EC 3.1.3.37; in Chloroplast
12. D-Glyceraldehyde 3-phosphate + D-sedoheptulose 7-phosphate <=> Xylulose 5-phosphate + D-Ribose 5-phosphate; catalysed by transketolase-1 (AT3G60750); in Chloroplast
13. D-Ribose 5-phosphate <=> D-Ribulose 5-phosphate; catalysed by ribose-5-phosphate isomerase 1 (RSW10); in Chloroplast

References:
PMID 15533878, PMID 24272625, PMID 1651130, PMID 11130712, PMID 27862469, PMID 10574454, PMID 9193094, PMID 12766230, PMID 14593172, PMID 10819329